Relations of Homo sapiens SLC6A18 in HumanCyc, through Pathway Commons
Pathway Commons derived these pairs by rule from the database's reactions. Any PMIDs belong to those reactions, and may not test the pair.

SLC6A18 catalyses a step that follows the step catalysed by ATP1A1 [PMID 19478081]; ATP1A2 [PMID 19478081]; ATP1A3 [PMID 19478081]; ATP1A4 [PMID 19478081]; ATP1B1 [PMID 19478081]; ATP1B2 [PMID 19478081]; ATP1B3 [PMID 19478081]; FXYD2 [PMID 19478081]; NKAIN1 [PMID 19478081]; NKAIN2 [PMID 19478081]; NKAIN3 [PMID 19478081]; NKAIN4 [PMID 19478081]; SLC24A2 [PMID 19478081]; SLC24A3 [PMID 19478081]; SLC24A4 [PMID 19478081]; SLC24A5 [PMID 19478081]; SLC8A1 [PMID 19478081]; SLC8A2 [PMID 19478081].
SLC6A18 catalyses a step that precedes the step catalysed by AARS1 [PMID 19478081]; AARS2 [PMID 19478081]; AGXT [PMID 6783036, 19478081]; AGXT2 [PMID 19478081, 20018850]; ALAS1 [PMID 2095458, 19478081]; ALAS2 [PMID 2095458, 19478081]; ATP1A1 [PMID 19478081]; ATP1A2 [PMID 19478081]; ATP1A3 [PMID 19478081]; ATP1A4 [PMID 19478081]; ATP1B1 [PMID 19478081]; ATP1B2 [PMID 19478081]; ATP1B3 [PMID 19478081]; BAAT [PMID 19478081]; BCAT1 [PMID 6933702, 19478081]; BCAT2 [PMID 6933702, 11170829, 19478081]; CBS [PMID 681363, 19478081, 19531479]; FXYD2 [PMID 19478081]; GARS1 [PMID 12690580, 15121838, 16125675, 19478081]; GART [PMID 2147474, 2183217, 11381136, 15121838, 16125675, 18388293 and 1 more]; GATM [PMID 3800397, 19478081]; GCAT [PMID 19478081]; GLYAT [PMID 19478081]; GLYATL1 [PMID 19478081]; GLYATL2 [PMID 19478081].
SLC6A18 catalyses a step that precedes the step catalysed by GNMT [PMID 15121838, 15340920, 16125675, 19478081]; GPT [PMID 1931970, 19478081]; GPT2 [PMID 11863375, 19478081]; GSS [PMID 447639, 7646467, 8896573, 10369661, 15121838, 16125675 and 1 more]; IARS1 [PMID 19478081]; IARS2 [PMID 19478081]; LARS1 [PMID 19478081]; LARS2 [PMID 19478081]; MARS1 [PMID 19478081]; MARS2 [PMID 19478081]; MAT1A [PMID 9175157, 19478081]; MAT2A [PMID 9175157, 19478081]; MAT2B [PMID 9175157, 19478081]; NKAIN1 [PMID 19478081]; NKAIN2 [PMID 19478081]; NKAIN3 [PMID 19478081]; NKAIN4 [PMID 19478081]; PTDSS1 [PMID 19014349, 19478081]; PTDSS2 [PMID 19014349, 19478081]; SARS1 [PMID 19478081]; SARS2 [PMID 19478081]; SDS [PMID 18342636, 19478081]; SDSL [PMID 18342636, 19478081]; SHMT1 [PMID 8505317, 19478081]; SHMT2 [PMID 8999870, 19478081].
SLC6A18 catalyses a step that precedes the step catalysed by SLC24A2 [PMID 19478081]; SLC24A3 [PMID 19478081]; SLC24A4 [PMID 19478081]; SLC24A5 [PMID 19478081]; SLC32A1 [PMID 19478081]; SLC8A1 [PMID 19478081]; SLC8A2 [PMID 19478081]; SPTLC1 [PMID 9363775, 19478081]; SPTLC2 [PMID 9363775, 19478081]; SPTLC3 [PMID 9363775, 19478081]; SPTSSA [PMID 9363775, 19478081]; SRR [PMID 11054547, 19478081]; VARS1 [PMID 19478081]; VARS2 [PMID 19478081].
SLC6A18 controls transport of the chemical L-alanine zwitterion [PMID 19478081]; L-isoleucine zwitterion [PMID 19478081]; L-leucine zwitterion [PMID 19478081]; L-methionine zwitterion [PMID 19478081]; L-serine zwitterion [PMID 19478081]; L-valine zwitterion [PMID 19478081]; glycine zwitterion [PMID 15121838, 16125675, 19478081]; sodium(1+) [PMID 19478081].